IFT38 (clusterin associated protein 1)
Signalling relations curated in SPIKE. Organism: Homo sapiens.

Interacts with: MAGEA11 (IP) [PMID 16189514]